Relations of Homo sapiens LINC01590 in Comparative Toxicogenomics Database, through Pathway Commons

LINC01590 is affected by Lactic Acid [PMID 30851411].